Organism: Phanerodontia chrysosporium (White-rot fungus) (Sporotrichum pruinosum)

Member: Endo-1,4-beta-xylanase A, gene xynA, UniProt Q9HEZ1, EC 3.2.1.8
  Endohydrolysis of (1->4)-beta-D-xylosidic linkages in xylans. PMID:15278289, PMID:16348798, PMID:22783089
  Location: Secreted
Member: Endo-1,4-beta-xylanase B, gene xynB, UniProt B7SIW1, EC 3.2.1.8
  Endohydrolysis of (1->4)-beta-D-xylosidic linkages in xylans. PMID:15278289, PMID:16348798
  Location: Secreted
  Function: Endo-1,4-beta-xylanase involved in the hydrolysis of xylan, a major structural heterogeneous polysaccharide found in plant biomass representing the second most abundant polysaccharide in the biosphere, after cellulose.
Member: Endo-1,4-beta-xylanase C, gene xynC, UniProt B7SIW2, EC 3.2.1.8
  Endohydrolysis of (1->4)-beta-D-xylosidic linkages in xylans. PMID:15278289, PMID:16348798, PMID:23361183
  Location: Secreted
  Function: Endo-1,4-beta-xylanase involved in the hydrolysis of xylan, a major structural heterogeneous polysaccharide found in plant biomass representing the second most abundant polysaccharide in the biosphere, after cellulose.

Pathway: xylan degradation (glycan degradation) in Phanerodontia chrysosporium (White-rot fungus) (Sporotrichum pruinosum).
